MNXR177028: RXN-7878.c

Reaction: (22S)-22-hydroxycholestanol (MNXM13510) + NADP(+) (MNXM5) + H2O (WATER) = H(+) (MNXM1) + O2 (MNXM735438) + epidihydrocholesterin (MNXM737274) + NADPH (MNXM738702)
Mass and charge balanced.
Compounds:
- (22S)-22-hydroxycholestanol (MNXM13510; metacycM:CPD-7192), C27H48O2, charge 0, SMILES CC(C)CC[C@H](O)[C@@H](C)[C@H]1CC[C@H]2[C@@H]3CC[C@H]4C[C@H](O)CC[C@]4(C)[C@H]3CC[C@]12C
- NADP(+) (MNXM5; chebi:58349), C21H25N7O17P3, charge -3, SMILES NC(=O)C1=CC=C[N+]([C@@H]2O[C@H](COP(=O)([O-])OP(=O)([O-])OC[C@H]3O[C@@H](N4C=NC5=C4N=CN=C5N)[C@H](OP(=O)([O-])[O-])[C@@H]3O)[C@@H](O)[C@H]2O)=C1
- H2O (WATER; mnx:WATER), H2O, charge 0, SMILES [H]O[H]
- H(+) (MNXM1; mnx:PROTON), H, charge 1, SMILES [H+]
- O2 (MNXM735438; chebi:15379), O2, charge 0, SMILES O=O
- epidihydrocholesterin (MNXM737274; chebi:31542), C27H48O, charge 0, SMILES CC(C)CCC[C@@H](C)[C@H]1CC[C@H]2[C@@H]3CC[C@H]4C[C@H](O)CC[C@]4(C)[C@H]3CC[C@]12C
- NADPH (MNXM738702; chebi:57783), C21H26N7O17P3, charge -4, SMILES NC(=O)C1=CN([C@@H]2O[C@H](COP(=O)([O-])OP(=O)([O-])OC[C@H]3O[C@@H](N4C=NC5=C4N=CN=C5N)[C@H](OP(=O)([O-])[O-])[C@@H]3O)[C@@H](O)[C@H]2O)C=CC1
EC numbers: 1.14.13.-

The same reaction in each source database:
- ModelSEED rxn24495 (RXN-7878.c): NADPH + O2 + H+ + cholestanol = H2O + NADP + (22alpha)-hydroxy-cholestanol
